Steroid biosynthesis in Mesocricetus auratus (Golden hamster)

Class: Lipid metabolism

Member: 3 beta-hydroxysteroid dehydrogenase/Delta 5-->4-isomerase type 2, gene HSD3B2, UniProt Q64421, EC 1.1.1.145, 5.3.3.1
  a 3beta-hydroxy-Delta(5)-steroid + NAD(+) = a 3-oxo-Delta(5)-steroid + NADH + H(+) [RHEA:24076]
  a 3-oxo-Delta(5)-steroid = a 3-oxo-Delta(4)-steroid [RHEA:14709]
  pregnenolone + NAD(+) => pregn-5-ene-3,20-dione + NADH + H(+) [RHEA:43924]
  pregn-5-ene-3,20-dione => progesterone [RHEA:43928]
  3beta-hydroxyandrost-5-en-17-one + NAD(+) => androst-5-ene-3,17-dione + NADH + H(+) [RHEA:43932]
  androst-5-ene-3,17-dione => androst-4-ene-3,17-dione [RHEA:43936]
  Location: Endoplasmic reticulum membrane; Single-pass membrane protein. Mitochondrion membrane; Single-pass membrane protein
  Evidence for the pathway: by similarity
